SRRM2: innate immunity interactions
Curated in InnateDB. Organism: Homo sapiens.

GRK5 physically associates with SRRM2 (physical association). anti tag coimmunoprecipitation, epithelial cell, breast adenocarcinoma cell line, PMID 22952844